MIR4290HG (Homo sapiens): relations recorded in Comparative Toxicogenomics Database

MIR4290HG is affected by bisphenol F [PMID 31601247]; fulvestrant [PMID 31601247].